Regulated entity: HLA-G
Type: protein
Organism: Homo sapiens
Identifier: P17693
Protein name: HLA class I histocompatibility antigen, alpha chain G

Curated causal relations that act on it:
1. MYC (Myc proto-oncogene protein) represses the expression of HLA-G by transcriptional regulation (indirect).
  Evidence (PMID 8206526; Homo sapiens, melanoma cell): In melanoma, HLA class I expression is suppressed by overexpression of the c-myc oncogene.
2. CIITA (MHC class II transactivator) acts, with unknown effect, on HLA-G by transcriptional regulation (indirect).
  Evidence (PMID 11137218; Homo sapiens, B-lymphocyte): The X1 box is the binding site for the ubiquitous RFX complex consisting of three subunits; the X2 box is bound by the X2BP/ATF/CREB family factors. The basic S-X-Y regulatory module interacts with CIITA, which is expressed constitutively in APCs, but may be inducible in others cell types by IFN-gamma We propose that the X region in the HLA-G gene promoter might participate to the combination of factors which play a role in HLA-G gene activation